Skp1 (MGI:MGI:103575)
Organism: Mus musculus
Type: Gene Ontology causal activity model

Annotated activities:
- Skp1 acts causally upstream of or within protein monoubiquitination [PMID 21343341]
- Skp1 acts causally upstream of or within ubiquitin-dependent protein catabolic process [PMID 12665572]
- Skp1 acts causally upstream of or within protein K48-linked ubiquitination (input PR:000050233; output PR:000050234) [PMID 29593216]
- Skp1 has protein binding; input Skp2 [PMID 19398581]
- Skp1 has protein binding; input Cul1 [PMID 16880526]
- Skp1 has protein binding; input Fbxo45 [PMID 19398581]
- Skp1 has protein binding; input Fbxw2 [PMID 19398581]
- Skp1 has protein binding; input Fbxw8 [PMID 16880526]
Other statements:
- Skp1 (contributes to ubiquitin-protein transferase activity) [PMID 12665572]
- Skp1 (part of SCF ubiquitin ligase complex) [PMID 12665572]